Pyridoxal kinase (Pyridoxine kinase, pdxK, UniProt P40191)

Organism: Escherichia coli K-12
EC: 2.7.1.35
Copies in the complex: 4

Reactions catalysed:
Pyridoxine + Adenosine triphosphate => Pyridoxine 5'-phosphate + Adenosine diphosphate + Hydrogen Ion
Pyridoxal + Adenosine triphosphate => Pyridoxal 5'-phosphate + Adenosine diphosphate
Pyridoxamine + Adenosine triphosphate => Pyridoxamine 5'-phosphate + Adenosine diphosphate

Function:
Involved in pyridoxal kinase activity. Phosphorylates B6 vitamers; functions in a salvage pathway. Uses pyridoxal, pyridoxine, and pyridoxamine as substrates.